Organism: Homo sapiens

Complexes listed under this subunit:
[this subunit] x2 [PDB; PDB:3nru, PDB:3h8m]

Subunit: EPHA7